Ligand: aspirin-triggered resolvin D1
Type: metabolite

Targets:
FPR2 [FPR2] (agonist, full agonist, selective; pEC50 11.1; human; PMID 22449948)
TRPV3 [TRPV3] (channel blocker, inhibition, selective; pIC50 6.4; human; PMID 21718307)